MNXR171173: reaction in the MetaNetX namespace

Reaction: rifampicin hemiaminal (MNXM746822) = rifampicin ortho-naphthoquinone carboxamide (MNXM746823)
Mass and charge balanced.
Compounds:
- rifampicin hemiaminal (MNXM746822; chebi:142729), C43H56N4O13, charge -2, SMILES CO[C@H]1/C=C/O[C@@]2(C)OC3=C(C2=O)C2=C(C(=O)C(O)(NC(=O)/C(C)=C\C=C\[C@H](C)[C@H](O)[C@@H](C)[C@@H](O)[C@@H](C)[C@H](OC(C)=O)[C@@H]1C)C(/C=N/N1CCN(C)CC1)=C2[O-])C([O-])=C3C
- rifampicin ortho-naphthoquinone carboxamide (MNXM746823; chebi:142730), C43H56N4O13, charge -2, SMILES CO[C@@H](/C=C/O[C@@]1(C)OC2=C(C1=O)C1=C(C(=O)C(=O)C(/C=N/N3CCN(C)CC3)=C1[O-])C([O-])=C2C)[C@@H](C)[C@@H](OC(C)=O)[C@H](C)[C@H](O)[C@H](C)[C@@H](O)[C@@H](C)/C=C/C=C(/C)C(N)=O

The same reaction in each source database:
- Rhea 58704: rifampicin hemiaminal = rifampicin ortho-naphthoquinone carboxamide
